Organism: Homo sapiens
Source: DisGeNet, disease

Members (4):
- BLK, CD40, FCGR2A, ITPKC

Category: Mucocutaneous Lymph Node Syndrome